Pathway: XMP biosynthesis via salvage pathway
Organism: Salmonella paratyphi C (strain RKS4594)

Class: Purine metabolism

Sub-pathway: XMP from xanthine
Step 1 of 1: Xanthine-guanine phosphoribosyltransferase, gene gpt (SPC_0328), UniProt C0Q6T6, EC 2.4.2.-, 2.4.2.22
  guanine + 5-phospho-alpha-D-ribose 1-diphosphate => GMP + diphosphate [RHEA:25424]
  xanthine + 5-phospho-alpha-D-ribose 1-diphosphate => XMP + diphosphate [RHEA:10800]
  hypoxanthine + 5-phospho-alpha-D-ribose 1-diphosphate => IMP + diphosphate [RHEA:17973]
  Cofactors: Mg(2+)
  Location: Cell inner membrane; Peripheral membrane protein
  Evidence for the pathway: by sequence model
